Pathway figure: Schematic illustration of SAA attenuating kidney oxidative stress in 5/6Nx rats
Paper: Salvianolic Acid A Protects the Kidney against Oxidative Stress by Activating the Akt/GSK-3β/Nrf2 Signaling Pathway and Inhibiting the NF-κB Signaling Pathway in 5/6 Nephrectomized Rats. Hong-feng Zhang, et al. Oxid Med Cell Longev. 2019;2019:2853534. PMC6442489, F7
Automatic matches of the figure's words to Homo sapiens gene names (unchecked): KEAP1, CAT, ICAM1, NOX4

Caption: A schematic illustration of SAA attenuating kidney oxidative stress in 5/6Nx rats. SAA protects the kidney against oxidative stress through activating the Akt/GSK-3β/Nrf2 signaling pathway and inhibiting the NF-κB signaling pathway in 5/6Nx rats.
